Silber2007_IntravenousGlucose_IntegratedGlucoseInsulinModel (BioModels MODEL1112110004)

Publication: PMID 17766701

This a model from the article:
An integrated model for glucose and insulin regulation in healthy volunteers and type 2 diabetic patients following intravenous glucose provocations.
Silber HE, Jauslin PM, Frey N, Gieschke R, Simonsson US, Karlsson MO. J Clin Pharmacol. 2007 Sep;47(9):1159-71. 17766701 ,
Abstract:
An integrated model for the regulation of glucose and insulin concentrations following intravenous glucose provocations in healthy volunteers and type 2 diabetic patients was developed. Data from 72 individuals were included. Total glucose, labeled glucose, and insulin concentrations were determined. Simultaneous analysis of all data by nonlinear mixed effect modeling was performed in NONMEM. Integrated models for glucose, labeled glucose, and insulin were developed. Control mechanisms for regulation of glucose production, insulin secretion, and glucose uptake were incorporated. Physiologically relevant differences between healthy volunteers and patients were identified in the regulation of glucose production, elimination rate of glucose, and secretion of insulin. The model was able to describe the insulin and glucose profiles well and also showed a good ability to simulate data. The features of the present model are likely to be of interest for analysis of data collected in antidiabetic drug development and for optimization of study design.

Compartments: compartment1 (size 1)

Species
- Gp
- GE1
- GE2
- Gc
- I
- IE
- IFPS

Rules and equations
- d(Gp)/dt = Q / Vg * Gc - Q / Vp * Gp
- d(GE1)/dt = KGE1 * Gc / Vg - KGE1 * GE1
- d(GE2)/dt = KGE2 * Gc / Vg - KGE2
- d(Gc)/dt = GPROD + Q / Vp * Gp - (CLG / Vg + CLGI / Vg * IE + Q / Vg) * Gc
- d(I)/dt = ISEC - CLI / VI * I
- d(IE)/dt = KIE * I / VI - KIE * IE
- d(IFPS)/dt = (-KIS) * IFPS
- GPROD0 = Gss * (CLG + CLGI + Iss)
- GCM1 = (GE1 / Gss)^GPRG
- GPROD = GPROD0 * GCM1
- ISEC0 = Iss * CLI
- GCM2 = (GE2 / Gss)^IPRG
- ISEC = ISEC0 * GCM2 + KIS * IFPS

Parameters
Q = 0.442; Vg = 9.33; Vp = 8.56; Gss = 0.891; CLG = 0.0894; CLGI = 0.00829; KGE1 = 0.0573; KGE2 = 0.0289; GPRG = -2.79; CLI = 1.22; VI = 6.09; Iss = 0.93
KIE = 0.0213; FPS = 704; IPRG = 1.42; KIS = 0.384

Initial assignments
- Gp = Gss * Vp
- GE1 = Gss
- GE2 = Gss
- Gc = Gss * Vg
- I = Iss * VI
- IE = Iss
- IFPS = FPS